Curated chemical-gene interactions, Comparative Toxicogenomics Database
Organism: Cricetinae

The compound results in decreased activity of protein:
- ACE (PMID 15297733)

The compound results in increased activity of protein:
- CMA1 (PMID 15297733)

Compound: Paraquat (MeSH D010269)
